MNXR197790: alpha-D-glucose aldose-ketose-isomerase

Reaction: alpha-D-glucose (MNXM1105027) = alpha-D-fructose (MNXM1105811)
Mass and charge balanced.
Compounds:
- alpha-D-glucose (MNXM1105027; chebi:17925), C6H12O6, charge 0, SMILES OC[C@H]1O[C@H](O)[C@H](O)[C@@H](O)[C@@H]1O
- alpha-D-fructose (MNXM1105811; chebi:37720), C6H12O6, charge 0, SMILES OC[C@H]1O[C@@](O)(CO)[C@@H](O)[C@@H]1O
EC numbers: 5.3.1.5 (xylose isomerase)

The same reaction in each source database:
- KEGG R00307 (alpha-D-glucose aldose-ketose-isomerase): alpha-D-Glucose <=> alpha-D-Fructofuranose
- MetaCyc GLUCISOM-RXN (glucose isomerase): alpha-D-glucopyranose <=> alpha-D-fructofuranose
- Rhea 28546: alpha-D-glucose = alpha-D-fructose
